Regulation of Hedgehog signaling by ubiquitination
Regulation of Hedgehog signaling by ubiquitination. Elaine Y. C. Hsia, et al. Front Biol (Beijing). ;10(3):203-220. PMC4564008, Figure 1

(A) In Drosophila, dPtc localized at the plasma membrane suppresses dSmo activity in the absence of Hh. An unknown E3 ligase (E3?) promotes internalization and degradation of dSmo. Sufu sequesters full-length Ci (CiFL) in the cytoplasm and protects CiFL from spurious Cul3-HIB-mediated degradation. CiFL is also targeted by Cul1-Slimb for partial degradation to the repressor form CiR leading to repression of pathway target genes. Nuclear export of the spliceosome factor Crn by an unknown substrate (S) allows functional Sufu mRNA to be translated. (B) Hh binding to dPtc releases its inhibition on dSmo. UBPY/USP8 reverses dSmo ubiquitination and promotes dSmo accumulation at the plasma membrane, although this can also occur in the absence of Hh. Activated dSmo recruits Smurf to the plasma membrane where Smurf mediates the internalization and degradation of dPtc. Cul1-Slimb-mediated CiR formation is inhibited, allowing for formation of the activator form CiA and activation of pathway target genes including hib. HIB functions in a negative feedback manner by promoting the degradation of CiFL. Cul3-HIB also targets the unknown substrate S for degradation, allowing Crn to accumulate in the nucleus where it inhibits formation of functional Sufu mRNA and leads to reduced Sufu protein synthesis. (C) In vertebrates, in the absence of Hh ligands, Ptch1 suppresses activation of vSmo, which is internalized and degraded by an unknown E3 ligase. Sufu protects full-length Gli2 and Gli3 (GliFL) from Cul3-Spop-mediated degradation. Sufu also promotes the partial degradation of GliFL to GliR by Cul1-βTrCP. (D) In the presence of Hh ligands, Ptch1 is internalized and degraded by Smurf1/2. An unknown deubiquitinase (DUB) decreases vSmo ubiquitination and degradation. Sufu is degraded in a Cul3-Spop-dependent manner, and GliR formation by Cul1-βTrCP is inhibited, allowing for GliA formation.

Possible Homo sapiens genes, matched automatically to the figure's text: SUFU, PTCH1, CUL1
